4'-deshydroxyleinamycin (cpd48076) in ModelSEED biochemistry

formula C22H26N2O5S3, charge 0, mass 494.638; SMILES C/C1=C\[C@@H](O)C(=O)/C=C/C=C\c2csc(n2)[C@@H](C)NC(=O)C[C@]2(CC1)[C@@H](C)C(=O)SS2=O; InChIKey WSEVXNJETBGRQH-PHGFVCAASA-N

MetaCyc CPD-25386

Formed in:
- H+ + Acceptor + leinamycin Z2 <=> Donor-H2 + 4'-deshydroxyleinamycin (rxn60392)
Consumed in:
- O2 + 2 H+ + 2 Reduced-ferredoxins + 4'-deshydroxyleinamycin <=> H2O + Leinamycin + 2 Oxidized-ferredoxins (rxn59624)